SSBP3 (Homo sapiens): relations recorded in PhosphoSitePlus

SSBP3 has its phosphorylation controlled by LCK [PMID 18080319].